Flot1 (MGI:MGI:1100500)
GO-CAM causal activity model. Organism: Mus musculus.

Annotated activities:
- Flot1 acts causally upstream of or within axonogenesis (occurs in hippocampus; occurs in CNS neuron (sensu Vertebrata)) [mutant phenotype: PMID 19458231]
- Flot1 acts causally upstream of or within protein localization to plasma membrane (occurs in cell of skeletal muscle; primary input Slc2a4) [mutant phenotype: PMID 16455755]
- Flot1 acts causally upstream of or within axon guidance [sequence orthology: GO_REF:0000008]
- Flot1 acts causally upstream of or within endocytosis [sequence orthology: GO_REF:0000008]
- Flot1 acts causally upstream of or within regulation of Rho protein signal transduction [mutant phenotype: PMID 19458231]
- Flot1 has protein binding; input Crk; occurs in cell of skeletal muscle [physical interaction: PMID 16455755]
- Flot1 has protein binding; input Cbl; occurs in cell of skeletal muscle [physical interaction: PMID 16455755]
- Flot1 has protein binding; input Insr; occurs in cell of skeletal muscle [physical interaction: PMID 16455755]
- Flot1 has protein binding; input Slc2a4; occurs in cell of skeletal muscle [physical interaction: PMID 16455755]
Other statements:
- Flot1 (located in caveola) [sequence orthology: GO_REF:0000008]
- Flot1 (located in external side of plasma membrane) [direct assay: PMID 25429154]
- Flot1 (located in membrane (part of cell of skeletal muscle)) [direct assay: PMID 16455755]
- Flot1 (located in membrane (part of metanephros)) [direct assay: PMID 21413931]
- Flot1 (located in membrane raft (part of sperm)) [direct assay: PMID 19144954]
- Flot1 (located in membrane raft) [direct assay: PMID 12388596]
- Flot1 (located in plasma membrane) [direct assay: PMID 12370178]
- Flot1 (located in sarcolemma (part of cell of skeletal muscle)) [direct assay: PMID 16455755]
- Flot1 (part of flotillin complex) [direct assay: PMID 17600709]